PIN4 (Homo sapiens): relations recorded in PhosphoSitePlus

PIN4 has its phosphorylation controlled by CSNK2A1 [PMID 12860119].